A compound

[Properties]
  Formula: C21H34O12
  Exact mass: 478.205
  Mol weight: 478.4875

[Classification]
  Glycosides > O-glycosides > Iridoid glycosides

Name of this compound: Kanokoside B
KEGG compound C17429
Also called: Suspensolide F

[Cross-references]
  PubChem: 96023779
  ChEBI: 81082
  NIKKAJI: J640.688B
